A drug group

## Class
- Antidiabetic agent
- DG02044  Hypoglycemic agent
- DG01601  DPP-4 inhibitor
- Metabolizing enzyme substrate
- DG01644  CYP2D6 substrate

This drug group is Trelagliptin.
KEGG drug group DG01284

## Members
- D10178  Trelagliptin (USAN)
- D10179  Trelagliptin succinate (JAN/USAN)  <JP>
